Pathway: trehalose degradation
Organism: Escherichia coli O139:H28 (strain E24377A / ETEC)

Class: Glycan degradation

Sub-pathway: D-glucose from alpha,alpha-trehalose
Step 1 of 1: Cytoplasmic trehalase, gene treF (EcE24377A_4007), UniProt A7ZT60, EC 3.2.1.28
  alpha,alpha-trehalose + H2O = alpha-D-glucose + beta-D-glucose [RHEA:32675]
  Location: Cytoplasm
  Function: Hydrolyzes trehalose to glucose. Could be involved, in cells returning to low osmolarity conditions, in the utilization of the accumulated cytoplasmic trehalose, which was synthesized in response to high osmolarity.
  Evidence for the pathway: by sequence model
